3-keto-lithocholic acid
Type: metabolite

Targets:
- Pregnane X receptor [NR1I2] (agonist; pEC50 4.8; human; PMID 11248085)
- Vitamin D receptor [VDR] (agonist; pKi 6.5; human; PMID 12016314)